iECDH10B_1368: Transport, Outer Membrane Porin (part 1 of 2)
Organism: Escherichia coli str. K-12 substr. DH10B
271 reactions and 7 genes.

reaction | equation | compartment | EC | gene rule | PMID
12PPDRtex: (R)-Propane-1,2-diol transport via diffusion (extracellular to periplasm) | (R)-Propane-1,2-diol [extracellular space] ⇌ (R)-Propane-1,2-diol [periplasm] | several | - | phoE [ECDH10B_0223] or ompF [ECDH10B_0999] or ompN [ECDH10B_1500] or ompC [ECDH10B_2372] | -
12PPDStex: (S)-Propane-1,2-diol transport via diffusion (extracellular to periplasm) | (S)-Propane-1,2-diol [extracellular space] ⇌ (S)-Propane-1,2-diol [periplasm] | several | - | phoE [ECDH10B_0223] or ompF [ECDH10B_0999] or ompN [ECDH10B_1500] or ompC [ECDH10B_2372] | -
23CAMPtex: 23cAMP transport via diffusion (extracellular to periplasm) | 2',3'-Cyclic AMP [extracellular space] ⇌ 2',3'-Cyclic AMP [periplasm] | several | - | phoE [ECDH10B_0223] or ompF [ECDH10B_0999] or ompN [ECDH10B_1500] or ompC [ECDH10B_2372] | -
23CCMPtex: 23cCMP transport via diffusion (extracellular to periplasm) | 2',3'-Cyclic CMP [extracellular space] ⇌ 2',3'-Cyclic CMP [periplasm] | several | - | phoE [ECDH10B_0223] or ompF [ECDH10B_0999] or ompN [ECDH10B_1500] or ompC [ECDH10B_2372] | -
23CGMPtex: 23cGMP transport via diffusion (extracellular to periplasm) | 2',3'-Cyclic GMP [extracellular space] ⇌ 2',3'-Cyclic GMP [periplasm] | several | - | phoE [ECDH10B_0223] or ompF [ECDH10B_0999] or ompN [ECDH10B_1500] or ompC [ECDH10B_2372] | -
23CUMPtex: 23cUMP transport via diffusion (extracellular to periplasm) | 2',3'-Cyclic UMP [extracellular space] ⇌ 2',3'-Cyclic UMP [periplasm] | several | - | phoE [ECDH10B_0223] or ompF [ECDH10B_0999] or ompN [ECDH10B_1500] or ompC [ECDH10B_2372] | -
23DAPPAtex: 2,3-diaminopropionate transport via diffusion | 2,3-diaminopropionate [extracellular space] ⇌ 2,3-diaminopropionate [periplasm] | several | - | phoE [ECDH10B_0223] or ompF [ECDH10B_0999] or ompN [ECDH10B_1500] or ompC [ECDH10B_2372] | -
26DAHtex: Meso-2,6-Diaminoheptanedioate transport via diffusion (extracellular to periplasm) | Meso-2,6-Diaminoheptanedioate [extracellular space] ⇌ Meso-2,6-Diaminoheptanedioate [periplasm] | several | - | phoE [ECDH10B_0223] or ompF [ECDH10B_0999] or ompN [ECDH10B_1500] or ompC [ECDH10B_2372] | -
34dhpactex: Dihydroxyphenylacetaldehyde transport via diffusion (extracellular to periplasm) | 3,4-Dihydroxyphenylacetaldehyde [extracellular space] ⇌ 3,4-Dihydroxyphenylacetaldehyde [periplasm] | several | - | phoE [ECDH10B_0223] or ompF [ECDH10B_0999] or ompN [ECDH10B_1500] or ompC [ECDH10B_2372] | -
3AMPtex: 3AMP transport via diffusion (extracellular to periplasm) | 3 AMP [extracellular space] ⇌ 3 AMP [periplasm] | several | - | phoE [ECDH10B_0223] or ompF [ECDH10B_0999] or ompN [ECDH10B_1500] or ompC [ECDH10B_2372] | -
3CMPtex: 3CMP transport via diffusion (extracellular to periplasm) | 3 CMP [extracellular space] ⇌ 3 CMP [periplasm] | several | - | phoE [ECDH10B_0223] or ompF [ECDH10B_0999] or ompN [ECDH10B_1500] or ompC [ECDH10B_2372] | -
3GMPtex: 3GMP transport via diffusion (extracellular to periplasm) | Guanosine 3 phosphate [extracellular space] ⇌ Guanosine 3 phosphate [periplasm] | several | - | ompF [ECDH10B_0999] or ompN [ECDH10B_1500] or ompC [ECDH10B_2372] or phoE [ECDH10B_0223] | -
3PEPTtex: LalaDgluMdap (tripeptide) transport via diffusion (extracellular to periplasm) | L-alanine-D-glutamate-meso-2,6-diaminoheptanedioate [extracellular space] ⇌ L-alanine-D-glutamate-meso-2,6-diaminoheptanedioate [periplasm] | several | - | phoE [ECDH10B_0223] or ompF [ECDH10B_0999] or ompN [ECDH10B_1500] or ompC [ECDH10B_2372] | -
3UMPtex: 3UMP transport via diffusion (extracellular to periplasm) | 3 UMP [extracellular space] ⇌ 3 UMP [periplasm] | several | - | phoE [ECDH10B_0223] or ompF [ECDH10B_0999] or ompN [ECDH10B_1500] or ompC [ECDH10B_2372] | -
4HOXPACDtex: 4-hydroxyphenylacetaldehyde transport via diffusion (extracellular to periplasm) | 4-Hydroxyphenylacetaldehyde [extracellular space] ⇌ 4-Hydroxyphenylacetaldehyde [periplasm] | several | - | phoE [ECDH10B_0223] or ompF [ECDH10B_0999] or ompN [ECDH10B_1500] or ompC [ECDH10B_2372] | -
4PEPTtex: LalaDgluMdapDala (pentapeptide) transport via diffusion (extracellular to periplasm) | L-alanine-D-glutamate-meso-2,6-diaminoheptanedioate-D-alanine [extracellular space] ⇌ L-alanine-D-glutamate-meso-2,6-diaminoheptanedioate-D-alanine [periplasm] | several | - | phoE [ECDH10B_0223] or ompF [ECDH10B_0999] or ompN [ECDH10B_1500] or ompC [ECDH10B_2372] | -
5DGLCNtex: 5-Dehydro-D-gluconate transport via diffusion (extracellular to periplasm) | 5-Dehydro-D-gluconate [extracellular space] ⇌ 5-Dehydro-D-gluconate [periplasm] | several | - | phoE [ECDH10B_0223] or ompF [ECDH10B_0999] or ompC [ECDH10B_2372] or ompN [ECDH10B_1500] | -
5MTRtex: 5-Methylthio-D-ribose transport via proton diffusion (extracellular to periplasm) | 5-Methylthio-D-ribose [extracellular space] ⇌ 5-Methylthio-D-ribose [periplasm] | several | - | ompN [ECDH10B_1500] or ompF [ECDH10B_0999] or ompC [ECDH10B_2372] or phoE [ECDH10B_0223] | -
3HPPtex: 3-hydroxypropionate transport via diffusion (extracellular to periplasm) | 3-Hydroxypropanoate [extracellular space] ⇌ 3-Hydroxypropanoate [periplasm] | several | - | ompN [ECDH10B_1500] or ompF [ECDH10B_0999] or ompC [ECDH10B_2372] or phoE [ECDH10B_0223] | -
ABUTtex: 4-aminobutyrate transport via diffusion (extracellular to periplasm) | 4-Aminobutanoate [extracellular space] ⇌ 4-Aminobutanoate [periplasm] | several | - | phoE [ECDH10B_0223] or ompF [ECDH10B_0999] or ompN [ECDH10B_1500] or ompC [ECDH10B_2372] | -
ACACtex: Acetoacetate transport via diffusion (extracellular to periplasm) | Acetoacetate [extracellular space] ⇌ Acetoacetate [periplasm] | several | - | phoE [ECDH10B_0223] or ompF [ECDH10B_0999] or ompN [ECDH10B_1500] or ompC [ECDH10B_2372] | -
ACALDtex: Acetaldehyde transport via diffusion (extracellular to periplasm) | Acetaldehyde [extracellular space] ⇌ Acetaldehyde [periplasm] | several | - | phoE [ECDH10B_0223] or ompF [ECDH10B_0999] or ompN [ECDH10B_1500] or ompC [ECDH10B_2372] | -
ACGAL1Ptex: N-acetyl-D-galactosamine 1-phosphate transport via diffusion (extracellular to periplasm) | N-Acetyl-D-galactosamine 1-phosphate [extracellular space] ⇌ N-Acetyl-D-galactosamine 1-phosphate [periplasm] | several | - | phoE [ECDH10B_0223] or ompF [ECDH10B_0999] or ompN [ECDH10B_1500] or ompC [ECDH10B_2372] | -
ACSERtex: O-Acetyl-L-serine transport via diffusion (extracellular to periplasm) | O-Acetyl-L-serine [extracellular space] ⇌ O-Acetyl-L-serine [periplasm] | several | - | ompN [ECDH10B_1500] or ompC [ECDH10B_2372] or phoE [ECDH10B_0223] or ompF [ECDH10B_0999] | -
ACGALtex: N-acetyl-D-galactosamine transport via diffusion (extracellular to periplasm) | N-Acetyl-D-galactosamine [extracellular space] ⇌ N-Acetyl-D-galactosamine [periplasm] | several | - | phoE [ECDH10B_0223] or ompF [ECDH10B_0999] or ompN [ECDH10B_1500] or ompC [ECDH10B_2372] | -
ACGAM1Ptex: N-acetyl-D-glucosamine 1-phosphate transport via diffusion (extracellular to periplasm) | N-Acetyl-D-glucosamine 1-phosphate [extracellular space] ⇌ N-Acetyl-D-glucosamine 1-phosphate [periplasm] | several | - | phoE [ECDH10B_0223] or ompF [ECDH10B_0999] or ompN [ECDH10B_1500] or ompC [ECDH10B_2372] | -
ACtex: Acetate transport via diffusion (extracellular to periplasm) | Acetate [extracellular space] ⇌ Acetate [periplasm] | several | - | phoE [ECDH10B_0223] or ompF [ECDH10B_0999] or ompN [ECDH10B_1500] or ompC [ECDH10B_2372] | -
ACGAtex: N-Acetyl-D-glucosamine transport via diffusion (extracellular to periplasm) | N-Acetyl-D-glucosamine [extracellular space] ⇌ N-Acetyl-D-glucosamine [periplasm] | several | - | phoE [ECDH10B_0223] or ompF [ECDH10B_0999] or ompN [ECDH10B_1500] or ompC [ECDH10B_2372] | -
ADEtex: Adenine transport via diffusion (extracellular to periplasm) | Adenine [extracellular space] ⇌ Adenine [periplasm] | several | - | phoE [ECDH10B_0223] or ompF [ECDH10B_0999] or ompN [ECDH10B_1500] or ompC [ECDH10B_2372] | -
ACMANAtex: N-acetyl-D-mannosamine transport via diffusion (extracellular to periplasm) | N-Acetyl-D-mannosamine [extracellular space] ⇌ N-Acetyl-D-mannosamine [periplasm] | several | - | phoE [ECDH10B_0223] or ompF [ECDH10B_0999] or ompN [ECDH10B_1500] or ompC [ECDH10B_2372] | -
ACMUMtex: N-acetylmuramate transport via diffusion (extracellular to periplasm) | N-Acetylmuramate [extracellular space] → N-Acetylmuramate [periplasm] | several | - | phoE [ECDH10B_0223] or ompF [ECDH10B_0999] or ompN [ECDH10B_1500] or ompC [ECDH10B_2372] | -
AGMtex: Agmatine transport via diffusion (extracellular to periplasm) | Agmatine [extracellular space] ⇌ Agmatine [periplasm] | several | - | phoE [ECDH10B_0223] or ompF [ECDH10B_0999] or ompN [ECDH10B_1500] or ompC [ECDH10B_2372] | -
AKGtex: Alpha-ketoglutarate transport via diffusion (extracellular to periplasm) | 2-Oxoglutarate [extracellular space] ⇌ 2-Oxoglutarate [periplasm] | several | - | phoE [ECDH10B_0223] or ompF [ECDH10B_0999] or ompN [ECDH10B_1500] or ompC [ECDH10B_2372] | -
ALAALAtex: D-alanyl-D-alanine (DalaDala) transport via diffusion (extracellular to periplasm) | D-Alanyl-D-alanine [extracellular space] ⇌ D-Alanyl-D-alanine [periplasm] | several | - | phoE [ECDH10B_0223] or ompF [ECDH10B_0999] or ompN [ECDH10B_1500] or ompC [ECDH10B_2372] | -
AMPtex: AMP transport via diffusion (extracellular to periplasm) | AMP [extracellular space] ⇌ AMP [periplasm] | several | - | ompC [ECDH10B_2372] or ompF [ECDH10B_0999] or ompN [ECDH10B_1500] or phoE [ECDH10B_0223] | -
ANHGMtex: GlcNAc-anhMurNAc transport via diffusion (extracellular to periplasm) | N-Acetyl-D-glucosamine(anhydrous)N-Acetylmuramic acid [extracellular space] ⇌ N-Acetyl-D-glucosamine(anhydrous)N-Acetylmuramic acid [periplasm] | several | - | phoE [ECDH10B_0223] or ompF [ECDH10B_0999] or ompN [ECDH10B_1500] or ompC [ECDH10B_2372] | -
ALAtex: L-alanine transport via diffusion (extracellular to periplasm) | L-Alanine [extracellular space] ⇌ L-Alanine [periplasm] | several | - | phoE [ECDH10B_0223] or ompF [ECDH10B_0999] or ompN [ECDH10B_1500] or ompC [ECDH10B_2372] | -
ALLTNtex: Allantoin transport via diffusion (extracellular to periplasm) | Allantoin [extracellular space] ⇌ Allantoin [periplasm] | several | - | phoE [ECDH10B_0223] or ompF [ECDH10B_0999] or ompN [ECDH10B_1500] or ompC [ECDH10B_2372] | -
ARBtex: L-arabinose transport via diffusion (extracellular to periplasm) | L-Arabinose [extracellular space] ⇌ L-Arabinose [periplasm] | several | - | phoE [ECDH10B_0223] or ompF [ECDH10B_0999] or ompN [ECDH10B_1500] or ompC [ECDH10B_2372] | -
ALLtex: Allose transport via diffusion (extracellular to periplasm) | D-Allose [extracellular space] ⇌ D-Allose [periplasm] | several | - | phoE [ECDH10B_0223] or ompF [ECDH10B_0999] or ompN [ECDH10B_1500] or ompC [ECDH10B_2372] | -
BALAtex: Beta-alanine transport via diffusion (extracellular to periplasm) | Beta-Alanine [extracellular space] ⇌ Beta-Alanine [periplasm] | several | - | phoE [ECDH10B_0223] or ompF [ECDH10B_0999] or ompN [ECDH10B_1500] or ompC [ECDH10B_2372] | -
ARBTtex: Arbutin transport via diffusion (extracellular to periplasm) | Arbutin [extracellular space] → Arbutin [periplasm] | several | - | ompC [ECDH10B_2372] or ompN [ECDH10B_1500] or phoE [ECDH10B_0223] or ompF [ECDH10B_0999] | -
BTNtex: Biotin transport via diffusion (extracellular to periplasm) | Biotin [extracellular space] ⇌ Biotin [periplasm] | several | - | ompC [ECDH10B_2372] or ompN [ECDH10B_1500] or phoE [ECDH10B_0223] or ompF [ECDH10B_0999] | -
BUTSO3tex: Butanesulfonate transport via diffusion (extracellular to periplasm) | Butanesulfonate [extracellular space] ⇌ Butanesulfonate [periplasm] | several | - | phoE [ECDH10B_0223] or ompF [ECDH10B_0999] or ompN [ECDH10B_1500] or ompC [ECDH10B_2372] | -
BUTtex: Butyrate transport via diffusion (extracellular to periplasm) | Butyrate (n-C4:0) [extracellular space] ⇌ Butyrate (n-C4:0) [periplasm] | several | - | phoE [ECDH10B_0223] or ompF [ECDH10B_0999] or ompN [ECDH10B_1500] or ompC [ECDH10B_2372] | -
CGLYtex: L-Cysteinylglycine transport via diffusion (extracellular to periplasm) | Cys Gly [extracellular space] ⇌ Cys Gly [periplasm] | several | - | phoE [ECDH10B_0223] or ompF [ECDH10B_0999] or ompN [ECDH10B_1500] or ompC [ECDH10B_2372] | -
CHLtex: Choline transport via diffusion (extracellular to periplasm) | Choline [extracellular space] ⇌ Choline [periplasm] | several | - | phoE [ECDH10B_0223] or ompF [ECDH10B_0999] or ompN [ECDH10B_1500] or ompC [ECDH10B_2372] | -
CHTBStex: Chitobiose transport via diffusion (extracellular to periplasm) | N,N'-diacetylchitobiose [extracellular space] ⇌ N,N'-diacetylchitobiose [periplasm] | several | - | ompC [ECDH10B_2372] or ompF [ECDH10B_0999] or ompN [ECDH10B_1500] or phoE [ECDH10B_0223] | -
CA2tex: Calcium (Ca+2) transport via diffusion (extracellular to periplasm) | Calcium [extracellular space] ⇌ Calcium [periplasm] | several | 3.6.3.8 | phoE [ECDH10B_0223] or ompF [ECDH10B_0999] or ompN [ECDH10B_1500] or ompC [ECDH10B_2372] | -
CITtex: Citrate transport via diffusion (extracellular to periplasm) | Citrate [extracellular space] ⇌ Citrate [periplasm] | several | - | phoE [ECDH10B_0223] or ompF [ECDH10B_0999] or ompN [ECDH10B_1500] or ompC [ECDH10B_2372] | -
ARGtex: L-arginine transport via diffusion (extracellular to periplasm) | L-Arginine [extracellular space] ⇌ L-Arginine [periplasm] | several | - | phoE [ECDH10B_0223] or ompF [ECDH10B_0999] or ompN [ECDH10B_1500] or ompC [ECDH10B_2372] | -
CD2tex: Cadmium (Cd+2) transport via diffusion (extracellular to periplasm) | Cadmium [extracellular space] ⇌ Cadmium [periplasm] | several | - | phoE [ECDH10B_0223] or ompF [ECDH10B_0999] or ompN [ECDH10B_1500] or ompC [ECDH10B_2372] | -
CLtex: Chloride (Cl-1) transport via diffusion (extracellular to periplasm) | Chloride [extracellular space] ⇌ Chloride [periplasm] | several | - | phoE [ECDH10B_0223] or ompF [ECDH10B_0999] or ompN [ECDH10B_1500] or ompC [ECDH10B_2372] | -
CMPtex: CMP transport via diffusion (extracellular to periplasm) | CMP [extracellular space] ⇌ CMP [periplasm] | several | - | phoE [ECDH10B_0223] or ompF [ECDH10B_0999] or ompN [ECDH10B_1500] or ompC [ECDH10B_2372] | -
CMtex: Chloramphenicol transport via diffusion (extracellular to periplasm) | Chloramphenicol [extracellular space] ⇌ Chloramphenicol [periplasm] | several | - | ompN [ECDH10B_1500] or ompC [ECDH10B_2372] or ompF [ECDH10B_0999] or phoE [ECDH10B_0223] | -
CO2tex: CO2 transport via diffusion (extracellular to periplasm) | CO2 [extracellular space] ⇌ CO2 [periplasm] | several | - | phoE [ECDH10B_0223] or ompF [ECDH10B_0999] or ompN [ECDH10B_1500] or ompC [ECDH10B_2372] | -
ASCBtex: L-ascorbate transport via diffusion (extracellular to periplasm) | L-Ascorbate [extracellular space] ⇌ L-Ascorbate [periplasm] | several | - | phoE [ECDH10B_0223] or ompF [ECDH10B_0999] or ompN [ECDH10B_1500] or ompC [ECDH10B_2372] | -
COBALT2tex: Cobalt (Co+2) transport via diffusion (extracellular to periplasm) | Co2+ [extracellular space] ⇌ Co2+ [periplasm] | several | - | phoE [ECDH10B_0223] or ompF [ECDH10B_0999] or ompN [ECDH10B_1500] or ompC [ECDH10B_2372] | -
CYStex: L-cysteine transport via diffusion (extracellular to periplasm) | L-Cysteine [extracellular space] ⇌ L-Cysteine [periplasm] | several | - | phoE [ECDH10B_0223] or ompF [ECDH10B_0999] or ompN [ECDH10B_1500] or ompC [ECDH10B_2372] | -
CRNDtex: D-carnitine transport via diffusion (extracellular to periplasm) | D-Carnitine [extracellular space] ⇌ D-Carnitine [periplasm] | several | - | ompN [ECDH10B_1500] or ompC [ECDH10B_2372] or ompF [ECDH10B_0999] or phoE [ECDH10B_0223] | -
CYTDtex: Cytidine transport via diffusion (extracellular to periplasm) | Cytidine [extracellular space] ⇌ Cytidine [periplasm] | several | - | phoE [ECDH10B_0223] or ompF [ECDH10B_0999] or ompN [ECDH10B_1500] or ompC [ECDH10B_2372] | -
CRNtex: L-carnitine transport via diffusion (extracellular to periplasm) | L-Carnitine [extracellular space] ⇌ L-Carnitine [periplasm] | several | - | phoE [ECDH10B_0223] or ompF [ECDH10B_0999] or ompN [ECDH10B_1500] or ompC [ECDH10B_2372] | -
CSNtex: Cytosine transport via diffusion (extracellular to periplasm) | Cytosine [extracellular space] ⇌ Cytosine [periplasm] | several | - | phoE [ECDH10B_0223] or ompF [ECDH10B_0999] or ompN [ECDH10B_1500] or ompC [ECDH10B_2372] | -
D_LACtex: D-lactate transport via diffusion (extracellular to periplasm) | D-Lactate [extracellular space] ⇌ D-Lactate [periplasm] | several | - | phoE [ECDH10B_0223] or ompF [ECDH10B_0999] or ompN [ECDH10B_1500] or ompC [ECDH10B_2372] | -
ASNtex: L-asparagine transport via diffusion (extracellular to periplasm) | L-Asparagine [extracellular space] ⇌ L-Asparagine [periplasm] | several | - | phoE [ECDH10B_0223] or ompF [ECDH10B_0999] or ompN [ECDH10B_1500] or ompC [ECDH10B_2372] | -
CU2tex: Copper (Cu+2) transport via diffusion (extracellular to periplasm) | Copper [extracellular space] ⇌ Copper [periplasm] | several | - | ompC [ECDH10B_2372] or phoE [ECDH10B_0223] or ompF [ECDH10B_0999] or ompN [ECDH10B_1500] | -
CUtex: Copper (Cu+1) transport via diffusion (extracellular to periplasm) | Cu+ [extracellular space] ⇌ Cu+ [periplasm] | several | - | phoE [ECDH10B_0223] or ompF [ECDH10B_0999] or ompN [ECDH10B_1500] or ompC [ECDH10B_2372] | -
ASO3tex: Arsenite transport via diffusion (extracellular to periplasm) | Arsenite [extracellular space] ⇌ Arsenite [periplasm] | several | - | phoE [ECDH10B_0223] or ompF [ECDH10B_0999] or ompN [ECDH10B_1500] or ompC [ECDH10B_2372] | -
CYANtex: Cyanide transport via diffusion (extracellular to periplasm) | Hydrogen cyanide [extracellular space] ⇌ Hydrogen cyanide [periplasm] | several | - | phoE [ECDH10B_0223] or ompF [ECDH10B_0999] or ompN [ECDH10B_1500] or ompC [ECDH10B_2372] | -
DALAtex: D-Alanine transport via diffusion (extracellular to periplasm) | D-Alanine [extracellular space] ⇌ D-Alanine [periplasm] | several | - | phoE [ECDH10B_0223] or ompF [ECDH10B_0999] or ompN [ECDH10B_1500] or ompC [ECDH10B_2372] | -
DAMPtex: DAMP transport via diffusion (extracellular to periplasm) | DAMP [extracellular space] ⇌ DAMP [periplasm] | several | - | phoE [ECDH10B_0223] or ompF [ECDH10B_0999] or ompN [ECDH10B_1500] or ompC [ECDH10B_2372] | -
CYNTtex: Cyanate transport via diffusion (extracellular to periplasm) | Cyanate [extracellular space] ⇌ Cyanate [periplasm] | several | - | phoE [ECDH10B_0223] or ompF [ECDH10B_0999] or ompN [ECDH10B_1500] or ompC [ECDH10B_2372] | -
DAPtex: 1,5-Diaminopentane transport via diffusion (extracellular to periplasm) | 1,5-Diaminopentane [extracellular space] ⇌ 1,5-Diaminopentane [periplasm] | several | - | phoE [ECDH10B_0223] or ompF [ECDH10B_0999] or ompN [ECDH10B_1500] or ompC [ECDH10B_2372] | -
CYSDtex: D-cysteine transport via diffusion (extracellular to periplasm) | D-Cysteine [extracellular space] ⇌ D-Cysteine [periplasm] | several | - | phoE [ECDH10B_0223] or ompF [ECDH10B_0999] or ompN [ECDH10B_1500] or ompC [ECDH10B_2372] | -
DCAtex: Decanoate transport via diffusion (extracellular to periplasm) | Decanoate (n-C10:0) [extracellular space] ⇌ Decanoate (n-C10:0) [periplasm] | several | - | phoE [ECDH10B_0223] or ompF [ECDH10B_0999] or ompN [ECDH10B_1500] or ompC [ECDH10B_2372] | -
DCMPtex: DCMP transport via diffusion (extracellular to periplasm) | DCMP [extracellular space] ⇌ DCMP [periplasm] | several | - | phoE [ECDH10B_0223] or ompF [ECDH10B_0999] or ompN [ECDH10B_1500] or ompC [ECDH10B_2372] | -
DDGLCNtex: 2-dehydro-3-deoxy-D-gluconate transport via diffusion (extracellular to periplasm) | 2-Dehydro-3-deoxy-D-gluconate [extracellular space] ⇌ 2-Dehydro-3-deoxy-D-gluconate [periplasm] | several | - | ompF [ECDH10B_0999] or ompN [ECDH10B_1500] or ompC [ECDH10B_2372] or phoE [ECDH10B_0223] | -
DGMPtex: DGMP transport via diffusion (extracellular to periplasm) | DGMP [extracellular space] ⇌ DGMP [periplasm] | several | - | phoE [ECDH10B_0223] or ompF [ECDH10B_0999] or ompN [ECDH10B_1500] or ompC [ECDH10B_2372] | -
DMSOtex: Dimethyl sulfoxide transport via diffusion (extracellular to periplasm) | Dimethyl sulfoxide [extracellular space] ⇌ Dimethyl sulfoxide [periplasm] | several | - | phoE [ECDH10B_0223] or ompF [ECDH10B_0999] or ompN [ECDH10B_1500] or ompC [ECDH10B_2372] | -
DMStex: Dimethyl sulfide transport via diffusion (extracellular to periplasm) | Dimethyl sulfide [extracellular space] ⇌ Dimethyl sulfide [periplasm] | several | - | phoE [ECDH10B_0223] or ompF [ECDH10B_0999] or ompN [ECDH10B_1500] or ompC [ECDH10B_2372] | -
DGSNtex: Deoxyguanosine transport via diffusion (extracellular to periplasm) | Deoxyguanosine [extracellular space] ⇌ Deoxyguanosine [periplasm] | several | - | phoE [ECDH10B_0223] or ompF [ECDH10B_0999] or ompN [ECDH10B_1500] or ompC [ECDH10B_2372] | -
DHAtex: Dihydroxyacetone transport via diffusion (extracellular to periplasm) | Dihydroxyacetone [extracellular space] ⇌ Dihydroxyacetone [periplasm] | several | - | phoE [ECDH10B_0223] or ompF [ECDH10B_0999] or ompN [ECDH10B_1500] or ompC [ECDH10B_2372] | -
DOPAtex: Dopamine transport via diffusion (extracellular to periplasm) | Dopamine [extracellular space] ⇌ Dopamine [periplasm] | several | - | phoE [ECDH10B_0223] or ompF [ECDH10B_0999] or ompN [ECDH10B_1500] or ompC [ECDH10B_2372] | -
DOXRBCNtex: Doxorubicin transport via diffusion (extracellular to periplasm) | Doxorubicin [extracellular space] ⇌ Doxorubicin [periplasm] | several | - | ompN [ECDH10B_1500] or ompC [ECDH10B_2372] or ompF [ECDH10B_0999] or phoE [ECDH10B_0223] | -
DSERtex: D-serine transport via diffusion (extracellular to periplasm) | D-Serine [extracellular space] ⇌ D-Serine [periplasm] | several | - | phoE [ECDH10B_0223] or ompF [ECDH10B_0999] or ompN [ECDH10B_1500] or ompC [ECDH10B_2372] | -
DTMPtex: DTMP transport via diffusion (extracellular to periplasm) | DTMP [extracellular space] ⇌ DTMP [periplasm] | several | - | phoE [ECDH10B_0223] or ompF [ECDH10B_0999] or ompN [ECDH10B_1500] or ompC [ECDH10B_2372] | -
DUMPtex: DUMP transport via diffusion (extracellular to periplasm) | DUMP [extracellular space] ⇌ DUMP [periplasm] | several | - | phoE [ECDH10B_0223] or ompF [ECDH10B_0999] or ompN [ECDH10B_1500] or ompC [ECDH10B_2372] | -
DIMPtex: DIMP transport via diffusion (extracellular to periplasm) | DIMP C10H12N4O7P [extracellular space] ⇌ DIMP C10H12N4O7P [periplasm] | several | - | phoE [ECDH10B_0223] or ompF [ECDH10B_0999] or ompN [ECDH10B_1500] or ompC [ECDH10B_2372] | -
DINStex: Deoxyinosine transport via diffusion (extracellular to periplasm) | Deoxyinosine [extracellular space] ⇌ Deoxyinosine [periplasm] | several | - | phoE [ECDH10B_0223] or ompF [ECDH10B_0999] or ompN [ECDH10B_1500] or ompC [ECDH10B_2372] | -
ASPtex: L-aspartate transport via diffusion (extracellular to periplasm) | L-Aspartate [extracellular space] ⇌ L-Aspartate [periplasm] | several | - | phoE [ECDH10B_0223] or ompF [ECDH10B_0999] or ompN [ECDH10B_1500] or ompC [ECDH10B_2372] | -
FALDtex: Formaldehyde transport via diffusion (extracellular to periplasm) | Formaldehyde [extracellular space] ⇌ Formaldehyde [periplasm] | several | - | phoE [ECDH10B_0223] or ompF [ECDH10B_0999] or ompN [ECDH10B_1500] or ompC [ECDH10B_2372] | -
ETHAtex: Ethanolamine transport via diffusion (extracellular) | Ethanolamine [extracellular space] ⇌ Ethanolamine [periplasm] | several | - | phoE [ECDH10B_0223] or ompF [ECDH10B_0999] or ompN [ECDH10B_1500] or ompC [ECDH10B_2372] | -
ETHSO3tex: Ethanesulfonate transport via diffusion (extracellular to periplasm) | Ethanesulfonate [extracellular space] ⇌ Ethanesulfonate [periplasm] | several | - | phoE [ECDH10B_0223] or ompF [ECDH10B_0999] or ompN [ECDH10B_1500] or ompC [ECDH10B_2372] | -
ETOHtex: Ethanol transport via diffusion (extracellular to periplasm) | Ethanol [extracellular space] ⇌ Ethanol [periplasm] | several | - | phoE [ECDH10B_0223] or ompF [ECDH10B_0999] or ompN [ECDH10B_1500] or ompC [ECDH10B_2372] | -
F6Ptex: Fructose 6-phosphate transport via diffusion (extracellular to periplasm) | D-Fructose 6-phosphate [extracellular space] ⇌ D-Fructose 6-phosphate [periplasm] | several | - | phoE [ECDH10B_0223] or ompF [ECDH10B_0999] or ompN [ECDH10B_1500] or ompC [ECDH10B_2372] | -
FE2tex: Iron (II) transport via diffusion (extracellular to periplasm) | Fe2+ [extracellular space] ⇌ Fe2+ [periplasm] | several | - | phoE [ECDH10B_0223] or ompF [ECDH10B_0999] or ompN [ECDH10B_1500] or ompC [ECDH10B_2372] | -
FRULYStex: Fructoselysine transporter via diffusion (extracellular) | Fructoselysine [extracellular space] ⇌ Fructoselysine [periplasm] | several | - | phoE [ECDH10B_0223] or ompF [ECDH10B_0999] or ompN [ECDH10B_1500] or ompC [ECDH10B_2372] | -
FRUURtex: D-fructuronate transport via diffusion (extracellular) | D-Fructuronate [extracellular space] ⇌ D-Fructuronate [periplasm] | several | - | phoE [ECDH10B_0223] or ompF [ECDH10B_0999] or ompN [ECDH10B_1500] or ompC [ECDH10B_2372] | -
FRUtex: D-fructose transport via diffusion (extracellular to periplasm) | D-Fructose [extracellular space] ⇌ D-Fructose [periplasm] | several | - | phoE [ECDH10B_0223] or ompF [ECDH10B_0999] or ompN [ECDH10B_1500] or ompC [ECDH10B_2372] | -
G3PStex: Glycerophosphserine transport via diffusion (extracellular to periplasm) | Glycerophosphoserine [extracellular space] ⇌ Glycerophosphoserine [periplasm] | several | - | phoE [ECDH10B_0223] or ompF [ECDH10B_0999] or ompN [ECDH10B_1500] or ompC [ECDH10B_2372] | -
FE3tex: Iron (III) transport via diffusion (extracellular to periplasm) | Iron (Fe3+) [extracellular space] ⇌ Iron (Fe3+) [periplasm] | several | - | phoE [ECDH10B_0223] or ompF [ECDH10B_0999] or ompN [ECDH10B_1500] or ompC [ECDH10B_2372] | -
FUCtex: L-fucose transport via diffusion (extracellular to periplasm) | L-Fucose [extracellular space] ⇌ L-Fucose [periplasm] | several | - | phoE [ECDH10B_0223] or ompF [ECDH10B_0999] or ompN [ECDH10B_1500] or ompC [ECDH10B_2372] | -
G6Ptex: Glucose 6-phosphate transport via diffusion (extracellular to periplasm) | D-Glucose 6-phosphate [extracellular space] ⇌ D-Glucose 6-phosphate [periplasm] | several | - | phoE [ECDH10B_0223] or ompF [ECDH10B_0999] or ompN [ECDH10B_1500] or ompC [ECDH10B_2372] | -
FUMtex: Fumarate transport via diffusion (extracellular to periplasm) | Fumarate [extracellular space] ⇌ Fumarate [periplasm] | several | - | phoE [ECDH10B_0223] or ompF [ECDH10B_0999] or ompN [ECDH10B_1500] or ompC [ECDH10B_2372] | -
FUSAtex: Fusidic acid transport via diffusion (extracellular to periplasm) | Fusidic acid [extracellular space] ⇌ Fusidic acid [periplasm] | several | - | ompN [ECDH10B_1500] or ompC [ECDH10B_2372] or ompF [ECDH10B_0999] or phoE [ECDH10B_0223] | -
GAL1Ptex: D-galactose 1-phosphate transport via diffusion (extracellular to periplasm) | Alpha-D-Galactose 1-phosphate [extracellular space] ⇌ Alpha-D-Galactose 1-phosphate [periplasm] | several | - | phoE [ECDH10B_0223] or ompF [ECDH10B_0999] or ompN [ECDH10B_1500] or ompC [ECDH10B_2372] | -
GALBDtex: Beta D-galactose transport via diffusion (extracellular to periplasm) | Beta D-Galactose [extracellular space] ⇌ Beta D-Galactose [periplasm] | several | - | phoE [ECDH10B_0223] or ompF [ECDH10B_0999] or ompN [ECDH10B_1500] or ompC [ECDH10B_2372] | -
G1Ptex: D-glucose 1-phosphate transport via diffusion | D-Glucose 1-phosphate [extracellular space] ⇌ D-Glucose 1-phosphate [periplasm] | several | - | phoE [ECDH10B_0223] or ompF [ECDH10B_0999] or ompN [ECDH10B_1500] or ompC [ECDH10B_2372] | -
GALCTNLtex: L-galactonate transport via diffusion (extracellular to periplasm) | L-Galactonate [extracellular space] ⇌ L-Galactonate [periplasm] | several | - | ompC [ECDH10B_2372] or ompN [ECDH10B_1500] or ompF [ECDH10B_0999] or phoE [ECDH10B_0223] | -
GALCTNtex: D-galactonate transport via diffusion (extracellular to periplasm) | D-Galactonate [extracellular space] ⇌ D-Galactonate [periplasm] | several | - | phoE [ECDH10B_0223] or ompF [ECDH10B_0999] or ompN [ECDH10B_1500] or ompC [ECDH10B_2372] | -
GALCTtex: D-galactarte transport via diffusion (extracellular to periplasm) | D-Galactarate [extracellular space] ⇌ D-Galactarate [periplasm] | several | - | phoE [ECDH10B_0223] or ompF [ECDH10B_0999] or ompN [ECDH10B_1500] or ompC [ECDH10B_2372] | -
G3PCtex: Glycero-3-phosphocholine transport via diffusion (extracellular to periplasm) | Sn-Glycero-3-phosphocholine [extracellular space] ⇌ Sn-Glycero-3-phosphocholine [periplasm] | several | - | phoE [ECDH10B_0223] or ompF [ECDH10B_0999] or ompN [ECDH10B_1500] or ompC [ECDH10B_2372] | -
GALTtex: Galactitol transport via diffusion (extracellular to periplasm) | Galactitol [extracellular space] ⇌ Galactitol [periplasm] | several | - | phoE [ECDH10B_0223] or ompF [ECDH10B_0999] or ompN [ECDH10B_1500] or ompC [ECDH10B_2372] | -
GALURtex: D-galacturonate transport via diffusion (extracellular to periplasm) | D-Galacturonate [extracellular space] ⇌ D-Galacturonate [periplasm] | several | - | phoE [ECDH10B_0223] or ompF [ECDH10B_0999] or ompN [ECDH10B_1500] or ompC [ECDH10B_2372] | -
GALtex: D-galactose transport via diffusion (extracellular to periplasm) | D-Galactose [extracellular space] ⇌ D-Galactose [periplasm] | several | - | phoE [ECDH10B_0223] or ompF [ECDH10B_0999] or ompN [ECDH10B_1500] or ompC [ECDH10B_2372] | -
G3PEtex: Glycero-3-phosphoethanolamine transport via diffusion (extracellular to periplasm) | Sn-Glycero-3-phosphoethanolamine [extracellular space] ⇌ Sn-Glycero-3-phosphoethanolamine [periplasm] | several | - | ompF [ECDH10B_0999] or ompN [ECDH10B_1500] or ompC [ECDH10B_2372] or phoE [ECDH10B_0223] | -
G3PGtex: Glycerophoglycerol transport via diffusion (extracellular to periplasm) | Glycerophosphoglycerol [extracellular space] ⇌ Glycerophosphoglycerol [periplasm] | several | - | phoE [ECDH10B_0223] or ompF [ECDH10B_0999] or ompN [ECDH10B_1500] or ompC [ECDH10B_2372] | -
GAMAN6Ptex: D-glucosamine 6-phosphate transport via diffusion (extracellular to periplasm) | D-Glucosamine 6-phosphate [extracellular space] ⇌ D-Glucosamine 6-phosphate [periplasm] | several | - | phoE [ECDH10B_0223] or ompF [ECDH10B_0999] or ompN [ECDH10B_1500] or ompC [ECDH10B_2372] | -
GAMtex: D-glucosamine transport via diffusion (extracellular to periplasm) | D-Glucosamine [extracellular space] ⇌ D-Glucosamine [periplasm] | several | - | phoE [ECDH10B_0223] or ompF [ECDH10B_0999] or ompN [ECDH10B_1500] or ompC [ECDH10B_2372] | -
G3PItex: Glycero-3-phospho-1-inositol transport via diffusion (extracellular to periplasm) | Sn-Glycero-3-phospho-1-inositol [extracellular space] ⇌ Sn-Glycero-3-phospho-1-inositol [periplasm] | several | - | phoE [ECDH10B_0223] or ompF [ECDH10B_0999] or ompN [ECDH10B_1500] or ompC [ECDH10B_2372] | -
GBBTNtex: Gamma-butyrobetaine transport via diffusion (extracellular to periplasm) | Gamma-butyrobetaine [extracellular space] ⇌ Gamma-butyrobetaine [periplasm] | several | - | phoE [ECDH10B_0223] or ompF [ECDH10B_0999] or ompN [ECDH10B_1500] or ompC [ECDH10B_2372] | -
GDPtex: GDP transport via diffusion (extracellular to periplasm) | GDP [extracellular space] ⇌ GDP [periplasm] | several | - | ompN [ECDH10B_1500] or ompC [ECDH10B_2372] or ompF [ECDH10B_0999] or phoE [ECDH10B_0223] | -
GLCNtex: D-gluconate transport via diffusion (extracellular to periplasm) | D-Gluconate [extracellular space] ⇌ D-Gluconate [periplasm] | several | - | phoE [ECDH10B_0223] or ompF [ECDH10B_0999] or ompN [ECDH10B_1500] or ompC [ECDH10B_2372] | -
GLYALDtex: Glyceraldehyde transport via diffusion (extracellular to periplasm) | D-Glyceraldehyde [extracellular space] ⇌ D-Glyceraldehyde [periplasm] | several | - | phoE [ECDH10B_0223] or ompF [ECDH10B_0999] or ompN [ECDH10B_1500] or ompC [ECDH10B_2372] | -
GLCRtex: D-glucarate transport via diffusion (extracellular to periplasm) | D-Glucarate [extracellular space] ⇌ D-Glucarate [periplasm] | several | - | phoE [ECDH10B_0223] or ompF [ECDH10B_0999] or ompN [ECDH10B_1500] or ompC [ECDH10B_2372] | -
GLCUR1Ptex: D-glucuronate 1-phosphate transport via diffusion (extracellular to periplasm) | D-Glucuronate 1-phosphate [extracellular space] ⇌ D-Glucuronate 1-phosphate [periplasm] | several | - | phoE [ECDH10B_0223] or ompF [ECDH10B_0999] or ompN [ECDH10B_1500] or ompC [ECDH10B_2372] | -
GLYBtex: Glycine betaine transport via diffusion (extracellular to periplasm) | Glycine betaine [extracellular space] ⇌ Glycine betaine [periplasm] | several | - | phoE [ECDH10B_0223] or ompF [ECDH10B_0999] or ompN [ECDH10B_1500] or ompC [ECDH10B_2372] | -
GLYC2Ptex: Glycerol-2-phosphate transport via diffusion (extracellular to periplasm) | Glycerol 2-phosphate [extracellular space] ⇌ Glycerol 2-phosphate [periplasm] | several | - | ompC [ECDH10B_2372] or phoE [ECDH10B_0223] or ompF [ECDH10B_0999] or ompN [ECDH10B_1500] | -
GLCURtex: D-glucuronat transport via diffusion (extracellular to periplasm) | D-Glucuronate [extracellular space] ⇌ D-Glucuronate [periplasm] | several | - | phoE [ECDH10B_0223] or ompF [ECDH10B_0999] or ompN [ECDH10B_1500] or ompC [ECDH10B_2372] | -
GLYC3Ptex: Glycerol-3-phosphate transport via diffusion (extracellular to periplasm) | Glycerol 3-phosphate [extracellular space] ⇌ Glycerol 3-phosphate [periplasm] | several | - | phoE [ECDH10B_0223] or ompF [ECDH10B_0999] or ompN [ECDH10B_1500] or ompC [ECDH10B_2372] | -
GLYCAtex: D-glycerate transport via diffusion (extracellular to periplasm) | (R)-Glycerate [extracellular space] ⇌ (R)-Glycerate [periplasm] | several | - | phoE [ECDH10B_0223] or ompF [ECDH10B_0999] or ompN [ECDH10B_1500] or ompC [ECDH10B_2372] | -
GLCtex_copy1: Glucose transport via diffusion (extracellular to periplasm) | D-Glucose [extracellular space] ⇌ D-Glucose [periplasm] | several | - | phoE [ECDH10B_0223] or ompF [ECDH10B_0999] or ompN [ECDH10B_1500] or ompC [ECDH10B_2372] | -
GLNtex: L-glutamine transport via diffusion (extracellular to periplasm) | L-Glutamine [extracellular space] ⇌ L-Glutamine [periplasm] | several | - | phoE [ECDH10B_0223] or ompF [ECDH10B_0999] or ompN [ECDH10B_1500] or ompC [ECDH10B_2372] | -